Organism: Homo sapiens

Regulation collected from pathway and interaction resources:
1. Binding partners, no direction known: [this gene product] [HINT, NetPath; PMID 24349440, 17804805, 17976036]

Intercellular roles and location: ecm, extracellular, intracellular, ligand, ligand regulator, secreted
NetPath pathways: Wnt

Target: RSPO1
Identifier: Q2MKA7
Protein name: R-spondin-1